Pterin-4-alpha-carbinolamine dehydratase 2 (gene PCBD2, UniProt Q9H0N5, HMDBP10140, locus 5q31.1); also called 4-alpha-hydroxy-tetrahydropterin dehydratase 2, DcoH-like protein DCoHm, Dimerization cofactor of hepatocyte nuclear factor 1 from muscle, HNF-1-alpha dimerization cofactor, PHS 2

Organism: Homo sapiens
Type: enzyme
EC: 4.2.1.96
General function: Involved in 4-alpha-hydroxytetrahydrobiopterin dehydratase activity
Specific function: Involved in tetrahydrobiopterin biosynthesis. Seems to both prevent the formation of 7-pterins and accelerate the formation of quinonoid-BH2 (By similarity). Regulates the dimerization of homeodomain protein HNF-1-alpha and enhances its transcriptional activity.
Domains: Pterin_4a (PF01329)

Reactions
(6R)-6-(L-erythro-1,2-dihydroxypropyl)-5,6,7,8-tetrahydro-4a-hydroxypterin = Dihydrobiopterin + Water (experimental data)
reaction R04734 (experimental data)

Associated metabolites
Water; 4a-Hydroxytetrahydrobiopterin; Dihydrobiopterin; 4a-Carbinolamine tetrahydrobiopterin

Gene Ontology
Biological process: protein homotetramerization; positive regulation of transcription, DNA-dependent; protein heterooligomerization; tetrahydrobiopterin biosynthetic process
Cellular component: mitochondrion; nucleus
Function: 4-alpha-hydroxytetrahydrobiopterin dehydratase activity; hydro-lyase activity; carbon-oxygen lyase activity; lyase activity; catalytic activity
Molecular function: phenylalanine 4-monooxygenase activity; 4-alpha-hydroxytetrahydrobiopterin dehydratase activity
Process: tetrahydrobiopterin biosynthetic process; pteridine and derivative biosynthetic process; heterocycle biosynthetic process; cellular biosynthetic process; biosynthetic process; metabolic process

References
PMID 15489334, PMID 19608861, PMID 11230166, PMID 15372022, PMID 11980910